Mannitol
organism not stated, Comparative Toxicogenomics Database, MeSH D008353

Interactions in context:
- Mannitol inhibits the reaction [Oxygen inhibits the reaction [[Fe(III)-EDTA co-treated with NADP co-treated with POR protein] results in increased reduction of sodium chromate(VI)]] (PMID 7741258)
- Mannitol inhibits the reaction [[Hydrogen Peroxide co-treated with Ferrous Compounds] results in increased oxidation of PTH protein] (PMID 19455640)
